Curated chemical-gene interactions, Comparative Toxicogenomics Database
Organism: Xenopus laevis

The compound results in increased expression of mRNA:
- SLC5A5 (PMID 25953703)

Compound: 5-chloro-2-mercaptobenzothiazole (MeSH C539674)
